Possible relation of prostate cancer to viral pathogenesis
Covid-19 pathogenesis in prostatic cancer and TMPRSS2-ERG regulatory genetic pathway. Afsoon Afshari, et al. Infect Genet Evol. 2020 Dec 7 ;88:104669-104669. PMC7720011, Fig. 3

The possible relation of prostate cancer to viral pathogenesis.

Candidate Homo sapiens genes, from OCR of the figure and alias matching: PRDX3, PRDX4, PARP1, ERG, ACE, SPINT1, ACE2, ZEB1, ZEB2, PIM1
